References for The VasX Toxin (VasX) Family (TC 1.C.131)

Liang, X., F. Kamal, T.T. Pei, P. Xu, J.J. Mekalanos, and T.G. Dong. (2019). An onboard checking mechanism ensures effector delivery of the type VI secretion system in. Proc. Natl. Acad. Sci. USA 116: 23292-23298.
Miyata, S.T., D. Unterweger, S.P. Rudko, and S. Pukatzki. (2013). Dual expression profile of type VI secretion system immunity genes protects pandemic Vibrio cholerae. PLoS Pathog 9: e1003752.
Miyata, S.T., M. Kitaoka, T.M. Brooks, S.B. McAuley, and S. Pukatzki. (2011). Vibrio cholerae requires the type VI secretion system virulence factor VasX to kill Dictyostelium discoideum. Infect. Immun. 79: 2941-2949.